Ortholog: Kunitz-type protease inhibitor 4
KEGG ortholog K23423
Symbol: SPINT4

Functional classification
KEGG Orthology (KO) > Brite Hierarchies > Protein families: metabolism > Peptidases and inhibitors
Peptidases and inhibitors > Peptidase inhibitors > Family I2: Kunitz - BPTI family

Genes in model organisms
Homo sapiens (human): SPINT4
Mus musculus (house mouse): Spint4

Cross-references
GO: 0004867

References
Ferreira Z et al. Differing evolutionary histories of WFDC8 (short-term balancing) in Europeans and SPINT4 (incomplete selective sweep) in Africans. Mol Biol Evol 28:2811-22 (2011) PMID:21536719
